Subunit: STIM1
Organism: Homo sapiens

Complexes listed under this subunit:
STIM1 x2, ORAI1 x2 [PDB; PDB:2mak]
STIM1 x2 [PDB; PDB:2maj, PDB:3teq, PDB:4o9b]
STIM1-TRPV4 complex: STIM1, TRPV4 [CORUM; PMID 25972993]